RAB26 Golgi-to-cell membrane transport of ADRA2B (Human)
Organism: Homo sapiens
Type: Gene Ontology causal activity model

Activities in causal order:
1. G protein activity, enabled by RAB26 [mutant phenotype: PMID 23105096]
   input: ADRA2B [PMID 23105096]
   occurs in: Golgi membrane [PMID 23105096]
   part of: Golgi to plasma membrane protein transport [PMID 23105096]
   indirectly positively regulates (+) step 2 (ADRA2B alpha2-adrenergic receptor activity) [mutant phenotype: PMID 29069590]
2. alpha2-adrenergic receptor activity, enabled by ADRA2B [mutant phenotype: PMID 11056163]
   input: GNAO1 [PMID 32152538]
   occurs in: plasma membrane [PMID 29069590]
   part of: adenylate cyclase-inhibiting G protein-coupled receptor signaling pathway [PMID 11056163]
   small-molecule activator (+): (R)-noradrenaline(1+)
   directly positively regulates (+) step 3 (GNAO1 G protein activity) [direct assay: PMID 37963465]
3. G protein activity, enabled by GNAO1 [sequence similarity: GO_REF:0000024]
   occurs in: cytoplasmic side of plasma membrane [PMID 33408414]
   part of: adenylate cyclase-inhibiting G protein-coupled receptor signaling pathway [PMID 29925951]
   directly negatively regulates (-) step 4 (ADCY6 adenylate cyclase activity) [sequence similarity: GO_REF:0000024]
4. adenylate cyclase activity, enabled by ADCY6 [direct assay: PMID 17916776, PMID 23842570]
   output: 3',5'-cyclic AMP [PMID 17916776, PMID 23842570]
   part of: adenylate cyclase-inhibiting G protein-coupled receptor signaling pathway [GO_REF:0000024]

Gene products: ADCY6, ADRA2B, GNAO1, RAB26